Connection between MT2A and the YAP1 signaling pathway drawn by using bioRender (https://www
Metallothionein 2A enhances the yes-associated protein 1 signaling pathway to promote small-cell lung cancer metastasis. Hong Wu, et al. Cytojournal. 2025;22(NA). PMC12010882, F7

Diagram of the connection between MT2A and the YAP1 signaling pathway drawn by using bioRender (https://www.biorender.com/). MT2A: Metallothionein 2A, YAP1: Yes-associated protein 1

Possible Homo sapiens genes, matched automatically to the figure's text: YAP1, TAFAZZIN, WWTR1, MT2A, CXCL10, MOB4, MOB1A, SGMS1, MOB1B, LATS1, YWHAQ, TEAD1, TEAD2, TEAD3, TEAD4
